MNXR108965: (5Z)-(15S)-11alpha-hydroxy-9,15-dioxoprostanoate:NADP+ delta13-oxidoreductase

Reaction: 15-oxoprostaglandin E2 (MNXM1619) + H(+) (MNXM1) + NADPH (MNXM738702) = NADP(+) (MNXM5) + 13,14-dihydro-15-oxo-prostaglandin E2 (MNXM733372)
Mass and charge balanced.
Compounds:
- 15-oxoprostaglandin E2 (MNXM1619; chebi:57400), C20H29O5, charge -1, SMILES CCCCCC(=O)/C=C/[C@H]1[C@H](O)CC(=O)[C@@H]1C/C=C\CCCC(=O)[O-]
- H(+) (MNXM1; mnx:PROTON), H, charge 1, SMILES [H+]
- NADPH (MNXM738702; chebi:57783), C21H26N7O17P3, charge -4, SMILES NC(=O)C1=CN([C@@H]2O[C@H](COP(=O)([O-])OP(=O)([O-])OC[C@H]3O[C@@H](N4C=NC5=C4N=CN=C5N)[C@H](OP(=O)([O-])[O-])[C@@H]3O)[C@@H](O)[C@H]2O)C=CC1
- NADP(+) (MNXM5; chebi:58349), C21H25N7O17P3, charge -3, SMILES NC(=O)C1=CC=C[N+]([C@@H]2O[C@H](COP(=O)([O-])OP(=O)([O-])OC[C@H]3O[C@@H](N4C=NC5=C4N=CN=C5N)[C@H](OP(=O)([O-])[O-])[C@@H]3O)[C@@H](O)[C@H]2O)=C1
- 13,14-dihydro-15-oxo-prostaglandin E2 (MNXM733372; chebi:57402), C20H31O5, charge -1, SMILES CCCCCC(=O)CC[C@H]1[C@H](O)CC(=O)[C@@H]1C/C=C\CCCC(=O)[O-]
EC numbers: 1.3.1.48 (15-oxoprostaglandin 13-reductase)

The same reaction in each source database:
- KEGG R04557 ((5Z)-(15S)-11alpha-hydroxy-9,15-dioxoprostanoate:NADP+ delta13-oxidoreductase): (5Z)-11alpha-Hydroxy-9,15-dioxoprostanoate + NADP+ <=> (5Z,13E)-11alpha-Hydroxy-9,15-dioxoprost-5,13-dienoate + NADPH + H+
- Rhea 11912: 13,14-dihydro-15-oxo-prostaglandin E2 + NADP(+) = 15-oxoprostaglandin E2 + NADPH + H(+)
- SABIO-RK 10868: H+ + NADPH + (5Z,13E)-11alpha-Hydroxy-9,15-dioxoprost-13-enoate = NADP+ + (5Z)-(15S)-11alpha-Hydroxy-9,15-dioxoprostanoate
- ModelSEED rxn03134 ((5Z)-(15S)-11alpha-hydroxy-9,15-dioxoprostanoate:NADP+ delta13-oxidoreductase; (5Z)-(15S)-11alpha-hydroxy-9,15-dioxoprostanoate:NAD(P)+ delta13-oxidoreductase; (5Z)-(15S)-11alpha-hydroxy-9,15-dioxoprostanoate:NADP+; (5Z)-11alpha-hydroxy-9,15-dioxoprost-5-enoate:NAD(P)+ delta13-oxidoreductase; 11alpha-hydroxy-9,15-dioxoprostanoate:NAD(P)+ delta13-oxidoreductase; 15-ketoprostaglandin delta13-reductase; 15-oxo-delta13-prostaglandin reductase; 15-oxoprostaglandin 13-oxidase; R04557; delta13-15-ketoprostaglandin reductase; delta13-oxidoreductase; prostaglandin 13-reductase; prostaglandin delta13-reductase): NADP + (5Z)-(15S)-11alpha-Hydroxy-9,15-dioxoprostanoate = NADPH + H+ + (5Z,13E)-11alpha-Hydroxy-9,15-dioxoprost-13-enoate
